Fatty acid biosynthesis in Salmonella dublin (strain CT_02021853)

Class: Lipid metabolism

Member: Acyl carrier protein, gene acpP (SeD_A2173), UniProt B5FKB1
  Location: Cytoplasm
  Function: Carrier of the growing fatty acid chain in fatty acid biosynthesis.
  Evidence for the pathway: by sequence model
Member: 3-hydroxydecanoyl-[acyl-carrier-protein] dehydratase, gene fabA (SeD_A1142), UniProt B5FQZ7, EC 4.2.1.59, 5.3.3.14
  a (3R)-hydroxyacyl-[ACP] = a (2E)-enoyl-[ACP] + H2O [RHEA:13097]
  (3R)-hydroxydecanoyl-[ACP] = (2E)-decenoyl-[ACP] + H2O [RHEA:41860]
  (2E)-decenoyl-[ACP] = (3Z)-decenoyl-[ACP] [RHEA:23568]
  Location: Cytoplasm
  Evidence for the pathway: by sequence model
